MNXR207283: reaction in the MetaNetX namespace

Reaction: hydrogencarbonate [side 1] + S-Glutathionyl-Ethacrynic-Acid [side 1] + prostaglandin E1 [side 2] = hydrogencarbonate [side 2] + S-Glutathionyl-Ethacrynic-Acid [side 2] + prostaglandin E1 [side 1]
Mass and charge balanced. Transport between compartments.
Compounds:
- hydrogencarbonate (MNXM1094693; chebi:17544), CHO3, charge -1, SMILES [H]OC(=O)[O-]
- S-Glutathionyl-Ethacrynic-Acid (MNXM1372797; vmhM:HC02201), C23H25Cl2N3O9S, charge -1, SMILES C=C(CC)C(=O)C1=C(Cl)C(Cl)=C(OCC(=O)SC[C@H](N=C([O-])CCC(N)C([O])=O)C(O)=NCC(=O)O)C=C1
- prostaglandin E1 (MNXM730388; chebi:57397), C20H33O5, charge -1, SMILES CCCCC[C@H](O)/C=C/[C@H]1[C@H](O)CC(=O)[C@@H]1CCCCCCC(=O)[O-]

The same reaction in each source database:
- VMH r2286: Bicarbonate [cytosol] + prostaglandin E1(1-) [extracellular] + S-Glutathionyl-Ethacrynic-Acid [cytosol] => Bicarbonate [extracellular] + prostaglandin E1(1-) [cytosol] + S-Glutathionyl-Ethacrynic-Acid [extracellular]
